Organism: Arabidopsis thaliana
Source: PlantGSEA

Genes (29):
AT1G03400, MOT1, NIT1, ASN2, MYB34, AST91, YUC1, ASP3, SKL2, MYB76, SOX, TAT3, MAM1, CYP71A13, AK-HSDH II, PAD3, ASP5, POP2, NIT2, SULTR3;1, MYB29, AK3, ADT1, AAO3, SHM3,
AT5G14590, MYB28, CARAB-AK-LYS, AT1G14810

Down-regulated genes in MYB51 (Table S4 PubmedID:18829985)

Gene list: MALITSKY_MYB51_DN
In this study, transcriptomics and metabolomics Data were integrated in order to examine the regulation of glucosinolate (GS) biosynthesis in Arabidopsis (Arabidopsis thaliana) and its interface with pathways of primary metabolism. Our genetic material for analyses were transgenic plants overexpressing members of two clades of genes (ALTERED TRYPTOPHAN REGULatION1 [atR1]-like and MYB28-like) that regulate the aliphatic and indole GS biosynthetic pathways (AGs and IGs, respectively). We show that activity of these regulators is not restricted to the metabolic space surrounding GS biosynthesis but is tightly linked to more distal metabolic networks of primary metabolism. This suggests that with similarity to the regulators we have investigated here, other factors controlling pathways of secondary metabolism might also control core pathways of central metabolism. The relatively broad view of transcripts and metabolites altered in transgenic plants overexpressing the different factors underlined novel links of GS metabolism to additional metabolic pathways, including those of jasmonic acid, folate, benzoic acid, and various phenylpropanoids. It also revealed transcriptional and metabolic hubs in the "distal" network of metabolic pathways supplying precursors to GS biosynthesis and that overexpression of the atR1-like clade genes has a much broader effect on the metabolism of indolic compounds than described previously. While the reciprocal, negative cross talk between the methionine and tryptophan pathways that generate GSs in Arabidopsis has been suggested previously, we now show that it is not restricted to AGs and IGs but includes additional metabolites, such as the phytoalexin camalexin. Combining the profiling Data of transgenic lines with gene expression correlation analysis allowed us to propose a model of how the balance in the metabolic network is maintained by the GS biosynthesis regulators. It appears that atR1/MYB34 is an important mediator between the gene activities of the two clades. While it is very similar to the atR1-like clade members in terms of downstream gene targets, its expression is highly correlated with that of the MYB28-like clade members. Finally, we used the unique transgenic plants obtained here to show that AGs are likely more potent deterrents of the whitefly Bemisia tabaci compared with IGs. The influence on insect behavior raises an important question for future investigation of the functional aspect of our initial finding, which pointed to enriched expression of the MYB28-like clade genes in the abaxial domain of the Arabidopsis leaf
Authors: Liming Lai and Xijin Ge
Collection: Literature
